Regulon: YxeR regulon
Species: Lactococcus lactis subsp. lactis Il1403
Database: RegPrecise 3
Biological process: Antibiotic resistance
Regulator family: TetR
Regulator locus tag: L53789
Regulog: YxeR - Streptococcaceae
Regulator type: Transcription factor
Regulation mode: repressor
Size: 3 genes in 1 operons
Method: comparative genomics reconstruction; positions are relative to the first gene's start codon

Regulated operons:
Operon yxeR-yxeA-yxeB
  Site: TAAATGACACAGTGTCATAAA at -41 (score 7.1)
  yxeR (L53789): Predicted antibiotic resistance transcriptional reguator, TetR family
  yxeA (L52704): Predicted antimicrobial peptide transporter, permease protein
  yxeB (L52030): Predicted antimicrobial peptide transporter, ATP-binding protein
